# Histone-lysine N-methyltransferase MLL5 (gene MLL5, UniProt Q8IZD2, HMDBP09021, locus 7q22.1); also called KMT2E, Lysine N-methyltransferase 2E, Myeloid/lymphoid or mixed-lineage leukemia protein 5

Organism: Homo sapiens
Location: Nucleus speckle
General function: Involved in zinc ion binding
Specific function: Histone methyltransferase that specifically mono- and dimethylates 'Lys-4' of histone H3 (H3K4me1 and H3K4me2). H3 'Lys-4' methylation represents a specific tag for epigenetic transcriptional activation. Key regulator of hematopoiesis involved in terminal myeloid differentiation and in the regulation of hematopoietic stem cell (HSCs) self-renewal by a mechanism that involves DNA methylation. Plays an essential role in retinoic-acid-induced granulopoiesis by acting as a coactivator of RAR-alpha (RARA) in target gene promoters. Also acts as an important cell cycle regulator, participating in cell cycle regulatory network machinery at multiple cell cycle stages. Required to suppress inappropriate expression of S-phase-promoting genes and maintain expression of determination genes in quiescent cells. Overexpression inhibits cell cycle progression, while knockdown induces cell cycle arrest at both the G1 and G2/M phases.
Domains: PHD (PF00628), SET (PF00856)

## Reactions
S-Adenosylmethionine + L-lysine-[histone] = S-Adenosylhomocysteine + N(6)-methyl-L-lysine-[histone] (experimental data)
Protein lysine + S-Adenosylmethionine = Protein N6-methyl-L-lysine + S-Adenosylhomocysteine (experimental data; R03875)
S-Adenosylmethionine + Protein N6-methyl-L-lysine = S-Adenosylhomocysteine + Protein N6,N6-dimethyl-L-lysine (experimental data; R04866)
S-Adenosylmethionine + Protein N6,N6-dimethyl-L-lysine = S-Adenosylhomocysteine + Protein N6,N6,N6-trimethyl-L-lysine (experimental data; R04867)

## Pathways
Lysine degradation (map00310)

## Associated metabolites
S-Adenosylmethionine; S-Adenosylhomocysteine

## Gene Ontology
Biological process: positive regulation of granulocyte differentiation; transcription, DNA-dependent; cellular response to retinoic acid; retinoic acid receptor signaling pathway; positive regulation of transcription, DNA-dependent; DNA methylation; cell cycle arrest; erythrocyte differentiation; neutrophil activation; neutrophil mediated immunity
Cellular component: nuclear speck; MLL5-L complex
Function: cation binding; metal ion binding; binding; transition metal ion binding; zinc ion binding; protein binding; ion binding
Molecular function: zinc ion binding; histone methyltransferase activity (H3-K4 specific); transcription coactivator activity; metal ion binding

## References
PMID 14702039, PMID 15489334, PMID 17081983, PMID 12853948, PMID 19377461, PMID 12101424, PMID 14718661, PMID 18573682